Organisms with evidence: Streptomyces lavendulae
Source: MetaCyc
The source copy stores no step order; order and directions below are inferred from shared metabolites.

Reactions in order:
1. S-adenosyl-L-methionine + L-tyrosine => S-adenosyl-L-homocysteine + 3-methyl-L-tyrosine + H+ (EC 2.1.1.304)
   enzyme: L-tyrosine C3-methyltransferase [Streptomyces lavendulae], encoded by sfmM2 (B0CN31)
2. 3-methyl-L-tyrosine + hydrogen peroxide => 3-hydroxy-5-methyl-L-tyrosine + H2O (EC 1.11.2.5)
   enzyme: 3-methyl-L-tyrosine peroxygenase [Streptomyces lavendulae], encoded by sfmD (B0CN28); cofactors: heme b
3. S-adenosyl-L-methionine + 3-hydroxy-5-methyl-L-tyrosine => 4O,5-dimethyl,3-hydroxy L-tyrosine + S-adenosyl-L-homocysteine + H+ (EC 2.1.1.M6)
   enzyme: 3-hydroxy-5-methyl-L-tyrosine 4O-methyltransferase [Streptomyces lavendulae], encoded by sfmM3 (B0CN39)
4. a holo-[SfmC tyrosyl-carrier-protein] + 4O,5-dimethyl,3-hydroxy L-tyrosine + ATP => 3O,4-dimethyl,5-hydroxy L-tyrosyl-[SfmC L-tyrosyl-carrier-protein] + AMP + diphosphate (EC 6.2.1.-)
   enzyme: 4O,5-dimethyl,3-hydroxy L-tyrosine-[peptidyl-carrier protein] transferase [Streptomyces lavendulae], encoded by sfmC (B0CN27)
   follows step 9
5. a fatty acid + a holo-[SfmA non-ribosomal peptide synthase] + ATP => an acyl-[SfmA non-ribosomal peptide synthase] + AMP + diphosphate (EC 6.2.1.-)
   enzyme: fatty acyl:[peptidyl-carrier protein] acyltransferase [Streptomyces lavendulae], encoded by sfmA (B0CN25)
   follows step 8
6. L-alanine + a holo-[SfmA non-ribosomal peptide synthase] + ATP => L-alanyl-[SfmA non-ribosomal peptide synthase] + AMP + diphosphate (EC 6.2.1.-)
   enzyme: L-alanine:[peptidyl-carrier protein] alanine transferase [Streptomyces lavendulae], encoded by sfmA (B0CN25)
   follows step 8
7. glycine + a holo-[SfmB glycyl-carrier protein] + ATP => a glycyl-[SfmB glycyl-carrier-protein] + AMP + diphosphate (EC 6.2.1.66)
   enzyme: glycine:[peptidyl-carrier protein] glycine transferase [Streptomyces lavendulae], encoded by sfmB (B0CN26)
   follows step 9
8. an acyl-[SfmA non-ribosomal peptide synthase] + L-alanyl-[SfmA non-ribosomal peptide synthase] + a glycyl-[SfmB glycyl-carrier-protein] => an acyl-L-alanyl-glycyl-[SfmB peptidyl-carrier-protein] + 2 holo-[SfmA non-ribosomal peptide synthase] + 2 H+ (EC 2.3.1.-)
   enzyme: acyl-L-alanyl-[peptidyl-carrier protein]:glycyl-[peptidyl-carrier protein] acyl-L-alanine transferase [Streptomyces lavendulae], encoded by sfmB (B0CN26)
   follows step 5, 6
9. an acyl-L-alanyl-glycyl-[SfmB peptidyl-carrier-protein] + 2 3O,4-dimethyl,5-hydroxy L-tyrosyl-[SfmC L-tyrosyl-carrier-protein] + 2 NADPH => a holo-[SfmB glycyl-carrier protein] + 2 holo-[SfmC tyrosyl-carrier-protein] + presaframycin + H2O + 2 NADP+ (EC 2.3.1.-)
   enzyme: presaframycin synthase [Streptomyces lavendulae], encoded by sfmC (B0CN27)
   follows step 4
10. presaframycin => saframycin A
   no enzyme is linked to this step in the database

Genes (6): sfmM2, sfmD, sfmM3, sfmC, sfmA, sfmB

This is the pathway saframycin A biosynthesis

Identifier: PWY-7671
Pathway class: Antibiotic Biosynthesis
Expected taxonomic range: Bacteria
